# UDP-glucose:2,3-dihydro-5,6-dihydroxyindole-2-carboxylate 5-O-beta-D-glucosyltransferase
KEGG reaction R08816

[Equation]
2-Carboxy-2,3-dihydro-5,6-dihydroxyindole + UDP-glucose <=> cyclo-Dopa 5-O-glucoside + UDP

[Compounds]
* UDP (C00015, C9H14N2O12P2)
* UDP-glucose (C00029, C15H24N2O17P2)
* 2-Carboxy-2,3-dihydro-5,6-dihydroxyindole (C05604, C9H9NO4)
* cyclo-Dopa 5-O-glucoside (C17751, C15H19NO9)

[Substrate-product pairs]
* UDP / UDP-glucose (RC00005)
* 2-Carboxy-2,3-dihydro-5,6-dihydroxyindole / cyclo-Dopa 5-O-glucoside (RC00171)

[Pathways]
* Betalain biosynthesis (map00965)
* Metabolic pathways (map01100)
* Biosynthesis of secondary metabolites (map01110)

[Modules]
* Betacyanin biosynthesis, L-tyrosine => amaranthin (M00961)

[Enzymes]
* (EC 2.4.1.-)

[Orthologs]
* cyclo-DOPA 5-O-glucosyltransferase (CDOPA5GT, K15776)
